iAF1260b: Alternate Carbon and Nitrogen source, Amines and Polyamines Metabolism
Organism: Escherichia coli str. K-12 substr. MG1655
1 reaction and 1 gene.
The model file names no subsystems; reactions are grouped by the subsystem or pathway that their identifiers have in BiGG, VMH, KEGG or MetaCyc, so a group may be only a fragment of its pathway.

reaction | equation | compartment | EC | gene rule | PMID
Betaine-aldehyde dehydrogenase | Betaine aldehyde + H2O + NADP+ → Glycine betaine + 2 H+ + NADPH | cytosol | 1.2.1.8 | betB [b0312] | -